Reaction: 3,5-dibromo-4-hydroxybenzonitrile + O2 + NADPH = 2,6-dibromohydroquinone + NADP(+) + hydrogen cyanide + H2O
Not balanced or not checked.

The same reaction in each source database:
- ModelSEED: NADPH + O2 + 4 H+ + Bromoxynil = H2O + NADP + HCN + 2,6-Dibromohydroquinone

Names: R_bromoxynil_NADPH_oxygen_oxidoreductase; R_R07779_c

Source identifiers: ModelSEED rxn31530
MetaNetX MNXR179868
